Possible Homo sapiens genes, matched automatically to the figure's text: SAMD9L, PLN, MTOR

Paper: PMC10373097
Pathway figure: Rationally designed cancer vaccine based on NIR-II fluorescence image-guided light-triggered remote control of antigen cross-presentation and autophagy
